SynGO synapse annotation of Inpp4a
GO-CAM causal activity model. Organism: Mus musculus.
Rationale: Figure 4: biochemical fractions of striata from wildtype and INPP4A-knockout mice showed INPP4A localized to the PSD and that its knockout increased NR1 and (phosphorylated) NR2B expression levels. Experimental description: Results, Figure 4a legend: "Increased NR1 and NR2B at the PSD in the absence of INPP4A. PSD and non-PSD (Sup) fractions were prepared from striata of wild-type and Inpp4a-/- (KO) mice." antibody: Anti-INPP4A pAb from Santa Cruz

Annotated activities:
1. activity of Inpp4a [cell fractionation, immunodetection assay, knockout, qualitative western immunoblotting: PMID 20463662]
   occurs in: postsynaptic density (part of glutamatergic synapse (part of striatum)) [PMID 20463662]

Gene products: Inpp4a